# AGTR1
Organism: Homo sapiens

Complexes listed under this subunit:
AGTR1 x2 [PDB; PDB:9eai, PDB:9eaj, PDB:8th3, PDB:6do1, PDB:9eah]